Pathway: phosphatidylethanolamine biosynthesis
Organism: Brucella melitensis biotype 2 (strain ATCC 23457)

Class: Phospholipid metabolism

Sub-pathway: phosphatidylethanolamine from CDP-diacylglycerol
Step 2 of 2: Phosphatidylserine decarboxylase proenzyme, gene psd (BMEA_A0476), UniProt C0RHF0, EC 4.1.1.65
  a 1,2-diacyl-sn-glycero-3-phospho-L-serine + H(+) = a 1,2-diacyl-sn-glycero-3-phosphoethanolamine + CO2 [RHEA:20828]
  Cofactors: pyruvate
  Location: Cell membrane; Peripheral membrane protein
  Evidence for the pathway: by sequence model
